MNXR165095: reaction in the MetaNetX namespace

Reaction: ferrioxamine B + 2 H(+) = desferrioxamine B + Fe(3+)
Mass and charge balanced.
Compounds:
- ferrioxamine B (MNXM1096787; metacycM:CPD-22419), C25H46FeN6O8, charge 1, SMILES CC1=O~[Fe]2345ON1CCCCCNC(=O)CCC(=O~2)N(CCCCCNC(=O)CCC(=O~3)N(CCCCC[NH3+])O4)O5
- H(+) (MNXM1; mnx:PROTON), H, charge 1, SMILES [H+]
- desferrioxamine B (MNXM1364553; chebi:4356), C25H48N6O8, charge 0, SMILES CC(=O)N(O)CCCCCNC(=O)CCC(=O)N(O)CCCCCNC(=O)CCC(=O)N(O)CCCCCN
- Fe(3+) (MNXM1370984; chebi:29034), Fe, charge 3, SMILES [Fe+3]

The same reaction in each source database:
- MetaCyc RXN-20797: desferrioxamine B + Fe3+ => ferrioxamine B + 3 H+
